Pathway figure: TNF- A–inducible genes that were specifically downregulated after DC treatment but not by C95 curcumin: the focal adhesion pathway
Paper: Neuroprotective and Antiinflammatory Properties of a Novel Demethylated Curcuminoid. Savita Khanna, et al. Antioxid Redox Signal. 2009 Mar;11(3):449-468. PMC2787730, F10
Text mining of the figure suggests these Homo sapiens genes: RHOA, VASP, ILK, PTEN, FYN, CRK
Text mining of the figure suggests these Mus musculus genes: Rhoa, Vasp, Ilk, Pten, Fyn, Crk, sho, ras

Caption: TNF- α–inducible genes that were specifically downregulated after DC treatment but not by C95 curcumin: the focal adhesion pathway. The genes shown in cluster were subjected to functional analysis by using DAVID (NIAID, NIH). One of the major known pathways (KEGG) identified in this category was the focal adhesion pathway, as shown. The gene candidates that were differentially expressed in response to DC are marked with asterisks. DAVID, Database for Annotation, Visualization, and Integrated Discovery; KEGG, Kyoto Encyclopedia of Genes and Genomes. (For interpretation of the references to color in this figure legend, the reader is referred to the web version of this article at www.liebertonline.com/ars).
